EC 2.4.2.9, uracil phosphoribosyltransferase (SABIO-RK enzyme)
Other names: UMP:diphosphate phospho-alpha-D-ribosyltransferase; UMP pyrophosphorylase; UPRTase; UMP:pyrophosphate phosphoribosyltransferase; uridine 5'-phosphate pyrophosphorylase; uridine monophosphate pyrophosphorylase; uridylate pyrophosphorylase; uridylic pyrophosphorylase
Class: Transferases > Glycosyltransferases > Pentosyltransferases

Reactions measured:
- Diphosphate + UMP <-> Uracil + 5-Phospho-alpha-D-ribose 1-diphosphate
- Uracil + 5-Phospho-alpha-D-ribose 1-diphosphate <-> Diphosphate + Uridine 5'-phosphate